Organism: Homo sapiens

Ligands in cell-cell communication lists:
1. IL37 (Interleukin-37): listed by CellPhoneDB (via LIANA), CellPhoneDB v5, ICELLNET (via LIANA), ICELLNET v2, LIANA consensus, OmniPath ligrecextra; Signaling by Interleukin; ligand-receptor; Cytokine: IL1 family; PMID 20959797, 24332029, 25729923

Receptor: IL18R1+SIGIRR